MNXR122574: RXN-9000.c

Reaction: UDP (MNXM1102128) + oleanolic acid 3-O-beta-D-glucosiduronic acid (MNXM737262) = UDP-alpha-D-glucuronate (MNXM1104890) + H(+) (MNXM1) + oleanolate (MNXM20060)
Mass and charge balanced.
Compounds:
- UDP (MNXM1102128; chebi:58223), C9H11N2O12P2, charge -3, SMILES O=C1C=CN([C@@H]2O[C@H](COP(=O)([O-])OP(=O)([O-])[O-])[C@@H](O)[C@H]2O)C(=O)N1
- oleanolic acid 3-O-beta-D-glucosiduronic acid (MNXM737262; chebi:37658), C36H56O9, charge 0, SMILES CC1(C)CC[C@]2(C(=O)O)CC[C@]3(C)C(=CC[C@@H]4[C@@]5(C)CC[C@H](O[C@@H]6O[C@H](C(=O)O)[C@@H](O)[C@H](O)[C@H]6O)C(C)(C)[C@@H]5CC[C@]43C)[C@@H]2C1
- UDP-alpha-D-glucuronate (MNXM1104890; chebi:58052), C15H19N2O18P2, charge -3, SMILES O=C1C=CN([C@@H]2O[C@H](COP(=O)([O-])OP(=O)([O-])O[C@H]3O[C@H](C(=O)[O-])[C@@H](O)[C@H](O)[C@H]3O)[C@@H](O)[C@H]2O)C(=O)N1
- H(+) (MNXM1; mnx:PROTON), H, charge 1, SMILES [H+]
- oleanolate (MNXM20060; chebi:82828), C30H47O3, charge -1, SMILES CC1(C)CC[C@]2(C(=O)[O-])CC[C@]3(C)C(=CC[C@@H]4[C@@]5(C)CC[C@H](O)C(C)(C)[C@@H]5CC[C@]43C)[C@@H]2C1
EC numbers: 2.4.1.17 (glucuronosyltransferase)

The same reaction in each source database:
- MetaCyc RXN-9000: UDP-alpha-D-glucuronate + oleanolate => oleanolate 3 beta-D-glucuronoside + UDP + H+
- ModelSEED rxn25286 (RXN-9000.c): UDPglucuronate + Caryophyllin = UDP + Oleanoic acid 3-O-glucuronide
- ModelSEED rxn25287 (RXN-9000.v): UDPglucuronate + Caryophyllin = UDP + Oleanoic acid 3-O-glucuronide
